Human epidermal growth fa ctor receptor 2 (HER2) signal transduction pathways
Current approaches and future directions in the treatment of HER2-positive breast cancer. Sara Hurvitz, et al. Cancer Treat Rev. ;39(3):10.1016/j.ctrv.2012.04.008. PMC3835685, Figure 1

Human epidermal growth fa ctor receptor 2 (HER2) signal transduction pathways. Homodimerization and heterodimerization of HER2 leads to TK activation and downstream signaling via the PI3K/Akt/mammalian target of rapamycin pathway and the Ras/Raf/mitogen-activated protein kinase pathway to stimulate processes involved in cell survival and proliferation.Adapted from Valabrega G, Montemurro F, Aglietta M. Trastuzumab: mechanism of action, resistance and future perspectives in HER2-overexpressing breast cancer. Ann Oncol. 2007;18:977–984, by permission of Oxford University Press.

Possible Homo sapiens genes, matched automatically to the figure's text: EGF, TGFA, AR, BTC, HBEGF, NRG1, NRG3, NRG2, NRG4, PTEN, MTOR, UNK
